SCS22 (SGD:S000007228)
GO-CAM causal activity model. Organism: Saccharomyces cerevisiae S288C.

Annotated activities:
- SCS22 has no recorded molecular function [no data found: GO_REF:0000015]
- SCS22 acts in endoplasmic reticulum membrane organization [genetic interaction: PMID 23237950]
- SCS22 acts in regulation of phosphatidylinositol dephosphorylation [genetic interaction: PMID 23237950]
- SCS22 acts in phospholipid biosynthetic process [genetic interaction: PMID 15668246]
Other statements:
- SCS22 (located in cytosol) [high throughput direct assay: PMID 26928762]